Pathway figure: The cellular mechanisms underlying the rapid and sustained antidepressant actions of ketamine
Paper: Neurotrophic mechanisms underlying the rapid and sustained antidepressant actions of ketamine. Satoshi Deyama, et al. Pharmacol Biochem Behav. ;188:172837-172837. PMC6997025, F1
Text mining of the figure suggests these Homo sapiens genes: GRIN1, GRIN2A, GRIN2D, GRIN2B, GRIN2C, GRIN3A, GRIN3B, VEGFD, VEGFB, PGF, VEGFA, VEGFC, BDNF, NTRK2, AKT2, AKT3, AKT1, GRIA1, DLG4

Caption: Model for the cellular mechanisms underlying the rapid and sustained antidepressant actions of ketamine. Ketamine blockade of NMDARs on GABAergic interneurons results in disinhibition and a rapid glutamate burst that activates AMPARs. This leads to activation of L-type voltage-dependent Ca2+ channels (VDCCs) and Ca2+ influx that stimulates BDNF and VEGF release. BDNF and VEGF stimulate TrkB and Flk-1, respectively. Activation of TrkB and Flk-1 stimulates the mTORC1 signaling pathway which controls the translation and synthesis of synaptic proteins, including GluA1 and PSD95, that are required for increases in synaptogenesis and spine maturation. These cellular events are associated with the rapid and sustained antidepressant behavioral actions of ketamine. ADT, antidepressant; GABAAR, GABAA receptor.
